MNXR193639: reaction in the MetaNetX namespace

Reaction: UDP + beta-D-Glcl-(1->3)-beta-D-Gal-(1->3)-alpha-D-GalNAc-diphospho-ditrans,octacis-undecaprenol + H(+) = UDP-alpha-D-glucose + beta-D-Gal-(1->3)-alpha-D-GalNAc-PP-Und
Mass and charge balanced.
EC numbers: 2.4.1

The same reaction in each source database:
- MetaCyc RXN-22079: UDP-alpha-D-glucose + beta-D-Gal-(1->3)-alpha-D-GalNAc-PP-Und => UDP + beta-D-Glcl-(1->3)-beta-D-Gal-(1->3)-alpha-D-GalNAc-diphospho-ditrans,octacis-undecaprenol + H+
